EC 5.4.99.9: UDP-galactopyranose mutase

Reaction catalysed:
- UDP-alpha-D-galactose = UDP-alpha-D-galactofuranose
Class: Isomerases (EC 5.-.-.-) > Intramolecular transferases (EC 5.4.-.-) > Transferring other groups (EC 5.4.99.-)
Rhea reactions: UDP-alpha-D-galactose = UDP-alpha-D-galactofuranose (RHEA:24132)
Cofactors recorded on its proteins: FAD (8)
Pathways recorded on its proteins:
- Bacterial outer membrane biogenesis; LPS O-antigen biosynthesis (2)
- Cell wall biogenesis; cell wall polysaccharide biosynthesis (2)
- Bacterial outer membrane biogenesis; lipopolysaccharide biosynthesis (1)

Swiss-Prot proteins (8 in 7 organisms):
- Aspergillus fumigatus (Neosartorya fumigata): glfA (Q4W1X2)
- Escherichia coli (strain K12): glf (P37747)
- Klebsiella pneumoniae: rfbD (Q48485), rfbD (Q48481)
- Mycobacterium tuberculosis (strain ATCC 25618 / H37Rv): glf (P9WIQ1)
- Mycobacterium tuberculosis (strain CDC 1551 / Oshkosh): glf (P9WIQ0)
- Mycoplasmoides genitalium (strain ATCC 33530 / DSM 19775 / NCTC 10195 / G37) (Mycoplasma genitalium): glf (Q49398)
- Mycoplasmoides pneumoniae (strain ATCC 29342 / M129 / Subtype 1) (Mycoplasma pneumoniae): glf (P75499)
